A human gene variant entry

## Variations
- mutations; OmimVar: 176943

## Networks
- MAPK signaling (nt06526)

## Diseases
- Antley-Bixler syndrome (H01753)
- Crouzon syndrome (H01754)
- Apert syndrome (H01755)
- Pfeiffer syndrome (H01756)
- Jackson-Weiss syndrome (H01988)
- Beare-Stevenson syndrome (H01989)
- Saethre-Chotzen syndrome (H01991)

The variant described above: FGFR2 mutation
KEGG variant 2263v3, Homo sapiens
Type: Gain of function
Gene: FGFR2  fibroblast growth factor receptor 2 isoform 1 precursor

## References
- Xie Y et al. FGF/FGFR signaling in health and disease. Signal Transduct Target Ther 5:181 (2020) PMID:32879300
- Vogiatzi A and Mavrothalassitis G. Craniofacial, orofacial and dental disorders: the role of the RAS/ERK pathway. Expert Rev Mol Med 21:e2 (2019) PMID:30862318
